Operon: Nucleotide and Deoxyribonucleotide Catabolism (SMP0002281, PW002349)

Organism: Escherichia coli
Category: Protein

Description
The nucleotide and deoxyribonucleotide operon is a polycistronic operon consisting of the genes DeoC, DeoA, DeoB and DeoD. This operon's transcription is activated by Fis DNA-binding transcriptional dual regulator binding to a -102 bp site off the promoter. This operon can also be activated by having CRP-cAMP DNA-binding transcriptional dual regulator binding either to -93.5 or -40.5. The repression of the operon's transcription can be controlled by multiple sites upsteam the promoter: - DeoR (DeoR DNA-binding transcriptional repressor) -887, -309, -8 for promoter deop2 and -609, -8, and 269 for promoter deop1 - CRP-cAMP DNA-binding transcriptional dual regulator binding at -93.5 for promoter deop2 - CytR (CytR DNA-binding transcriptional repressor) -87.5, -70.5, -61 for promoter deop2 -ModE-MoO42- DNA-binding transcriptional dual regulator -35 for promoter deop2

Proteins
DNA-directed RNA polymerase subunit beta (rpoB, P0A8V2); DNA-directed RNA polymerase subunit beta' (rpoC, P0A8T7); DNA-binding protein Fis (fis, P0A6R3); RNA polymerase, sigma 70 (sigma D) factor (rpoD, P00579); DNA-directed RNA polymerase subunit alpha (rpoA, P0A7Z4)

Steps
1. 2 DNA-binding protein Fis (fis) => 2 DNA-binding protein Fis (fis) (the change is not specified)
2. RNA polymerase sigma 70 (rpoC, rpoB, rpoA, rpoD) => RNA polymerase sigma 70 (rpoC, rpoB, rpoA, rpoD) (the change is not specified)
3. RNA polymerase sigma 70 (rpoC, rpoB, rpoA, rpoD) => Promoter + RNA polymerase sigma 70 (rpoC, rpoB, rpoA, rpoD)

References
PMID 6780756, PMID 2667765, PMID 8626289, PMID 12667072, PMID 10347150, PMID 1715855, PMID 8899705, PMID 1327747, PMID 20000490, PMID 14529615, PMID 9466254, PMID 3299264, PMID 845188, PMID 20923783, PMID 10766824, PMID 8394345, PMID 1655726, PMID 9155036, PMID 8969182, PMID 11574471, PMID 1962841, PMID 2170326, PMID 1649947